Relations of Homo sapiens ERVK3-2 in Comparative Toxicogenomics Database, through Pathway Commons

ERVK3-2 is affected by methylmercury chloride [PMID 28001369].